Cell wall biogenesis in Bacillus cereus (strain AH820)

Class: Cell wall biogenesis

Member: Polyisoprenyl-teichoic acid--peptidoglycan teichoic acid transferase TagU, gene tagU (BCAH820_5355), UniProt B7JGI9, EC 2.7.8.-
  Location: Cell membrane; Single-pass type II membrane protein
  Function: May catalyze the final step in cell wall teichoic acid biosynthesis, the transfer of the anionic cell wall polymers (APs) from their lipid-linked precursor to the cell wall peptidoglycan (PG).
  Evidence for the pathway: by sequence model
